# hsa-miR-29c-3p

Organism: Sus scrofa
Source: miRTarBase
Content: experimentally tested microRNA to target interactions; genes are those of the organism named

Repressed targets with strong evidence (1):
- SMARCA2 (SWI/SNF related, matrix associated, actin dependent regulator of chromatin, subfamily a, member 2): Luciferase reporter assay, Western blotting, Immunoprecipitaion (IP), Immunohistochemistry (IHC), qRT-PCR; PMID 33148612
